L-cysteine biosynthesis in Oryctolagus cuniculus (Rabbit)

Class: Amino-acid biosynthesis

Sub-pathway: L-cysteine from L-homocysteine and L-serine
Step 1 of 2: Cystathionine beta-synthase, gene CBS, UniProt Q9N0V7, EC 4.2.1.22
  L-homocysteine + L-serine = L,L-cystathionine + H2O [RHEA:10112]
  Cofactors: pyridoxal 5'-phosphate
  Regulation: Allosterically activated by S-adenosyl-methionine/AdoMet. Activated by S-adenosylhomocysteine/AdoHcy. Binds non-covalently to a heme group that may control the redox sensitivity of the enzyme.
  Location: Cytoplasm. Nucleus
  Evidence for the pathway: by similarity
